myh6 (ZFIN:ZDB-GENE-031112-1)
GO-CAM causal activity model. Organism: Danio rerio.

Annotated activities:
- myh6 acts causally upstream of or within heart morphogenesis [mutant phenotype: PMID 23074141]
- myh6 acts causally upstream of or within atrial cardiac myofibril assembly [mutant phenotype: PMID 17311471]
- myh6 acts causally upstream of or within cardiac atrium development [mutant phenotype: PMID 25100766]
- myh6 acts causally upstream of or within heart contraction [mutant phenotype: PMID 9007249]